Equation: (2E,6E,10E,14E)-geranylfarnesyl diphosphate + H2O = ophiobolin F + diphosphate
Left side:
- (2E,6E,10E,14E)-geranylfarnesyl diphosphate [all-trans-pentaprenyl diphosphate(3−)]: CHEBI:57907; formula C25H41O7P2, charge -3; SMILES CC(C)=CCC/C(C)=C/CC/C(C)=C/CC/C(C)=C/CC/C(C)=C/COP(=O)([O-])OP(=O)([O-])[O-]
- H2O [water]: CHEBI:15377; formula H2O, charge 0; SMILES O
Right side:
- ophiobolin F: CHEBI:78293; formula C25H42O, charge 0; SMILES CC(C)=CCC[C@H](C)[C@H]1CC[C@]2(C)C[C@H]3[C@H](CC[C@@]3(C)O)/C(C)=C\C[C@@H]12
- diphosphate [diphosphate(3−)]: CHEBI:33019; formula HO7P2, charge -3; SMILES O=P([O-])([O-])OP(=O)([O-])O
Reaction SMILES (left to right): CC(C)=CCC/C(C)=C/CC/C(C)=C/CC/C(C)=C/CC/C(C)=C/COP(=O)([O-])OP(=O)([O-])[O-].[H]O[H]>>[H][C@]12C[C@@]3(C)CC[C@]([H])([C@@H](C)CCC=C(C)C)[C@]3([H])C/C=C(/C)[C@@]1([H])CC[C@@]2(C)O.O=P([O-])([O-])OP(=O)([O-])O
Status: approved, chemically balanced.

Enzymes curated in Swiss-Prot (4 proteins, 4 organisms):
- Aspergillus calidoustus: AcldOS (A0A0U5G0B1; physiological direction left-to-right; experimental; PMID:32725018)
- Aspergillus clavatus (strain ATCC 1007 / CBS 513.65 / DSM 816 / NCTC 3887 / NRRL 1 / QM 1276 / 107): oblA (A1C8C3; physiological direction left-to-right; experimental; PMID:23324037, PMID:28362483)
- Cochliobolus heterostrophus (strain C5 / ATCC 48332 / race O) (Southern corn leaf blight fungus) (Bipolaris maydis): oblA (M2V8C1; physiological direction left-to-right; experimental; PMID:27116000)
- Emericella variicolor (Aspergillus stellatus): oblA (A0A1V1FVQ6; physiological direction left-to-right; experimental; PMID:27116000)

Literature: PMID:23324037

Enzyme classification: EC 4.2.3.145, ophiobolin F synthase
Cross-references: MetaCyc RXN-15427; KEGG R10762
Rhea entry RHEA:41552.
